Caption: Severe acute respiratory syndrome coronavirus-2 (SARS-CoV-2) enhances oxidative stress and atherosclerosis progression. [1] SARS-CoV-2 structure. [2] SARS-CoV-2 viruses facilitate oxidative stress and inflammation in the arterial intima. Native C-reactive protein (nCRP), a marker of severe SARS-CoV-2 produced in liver, macrophages, lymphocytes, smooth muscle cells (SMC) and other cells, promotes inflammation through monomeric CRP (mCRP) enhancing intimal oxidative stress. SARS-CoV-2 binds macrophage toll-like receptor (TLR) 4 and facilitates nicotinamide adenine dinucleotide phosphate (NADP) H oxidase 2 (Nox2) activity and superoxide (O2−) production causing cysteine oxidation, disulfide bridge formation and S-glutathionylation. Xanthine oxidase (XO) and inhibition of superoxide dismutase (SOD)/catalase further facilitate O2− cellular activity and ROS generation. SARS-CoV-2 can bind TLRs 2 and 4 and activate transcription factors like nuclear factor (NF)-κB facilitating cytokine storm and hyperinflammation. Excessive mitochondrial reactive oxygen species (ROS) generation further enhances cytokine production. CRP (nCRP, mCRP) can facilitate macrophage and neutrophil uptake of SARS-CoV-2-infected apoptotic cells through Fcγ and Fcα receptors, respectively (FcRs). Oxidative stress also activates the Kelch-like ECH-associated protein 1 (Keap1)-Nuclear factor erythroid 2-related factor2 (Nrf2)-antioxidant response element (ARE) redox regulator pathway in monocytes (see [3] and macrophages, releasing Nrf2 to regulate the expression of genes that control antioxidant enzymes like glutathione S-transferase (GST)), facilitating glutathione (GSH) activity. Macrophages, Tlymphocytes, neutrophils and SMCs can generate mCRP increasing inflammation. [3] Monocytes, macrophages, neutrophils, endothelial cells and microparticles can generate mCRP, increase O2− and ROS formation and reactive nitrogen species like peroxinitrite (ONOO−), and tissue factor (TF) expression enhancing oxidation, inflammation and thrombosis. TLR 4-mediated SARS-CoV-2-binding to platelets promotes thrombosis, mCRP binding to lipid rafts and FcγRs enhances inflammation and endothelial activation allows intimal cell migration. [4] Foam cells and smooth muscle cells associated with atherosclerotic plaques enhance ROS formation, cytokine release and tissue factor (TF)-mediated fibrin deposition. MAPK/ERK, mitogen-activated protein kinase/extracellular signal-regulated kinase; AT1R, Angiotensin II type 1 receptor; PC, phosphorylcholine; LPC, lysophosphatidylcholine; MPO, myeloperoxidase; nnCRP, non-native CRP; TNF, tumor necrosis factor; IL, interleukin; ACE, angiotensin converting enzyme; MyD88/TRIF, myeloid differentiation primary response88/TIR-domain-containing adapter-inducing interferon-β; PI3K/Akt, phosphatidylinositol-3-kinase/protein kinase B; AP-1, activator protein 1; CD31, cluster of differentiation 31; ICAM-1, intercellular adhesion molecule-1; Mac-1, macrophage-1 antigen; PSGL-1, P-selectin glycoprotein ligand-1; HLA-DR, Human Leukocyte Antigen – DR isotype.
Paper: Glutathione deficiency in the pathogenesis of SARS-CoV-2 infection and its effects upon the host immune response in severe COVID-19 disease. Carlos A. Labarrere, et al. Front Microbiol. 2022;13:979719. PMC9582773, F3
Pathway figure: Glutathione deficiency in the pathogenesis of SARS-CoV-2 infection and its effects upon the host immune response in severe COVID-19 disease
